MNXR119561: 5-aminolevulinyl-CoA synthase

Reaction: diphosphate (MNXM11) + 5-aminolevulinyl-CoA (MNXM147388) + AMP (MNXM728294) = ATP (MNXM3) + 5-aminolevulinate (MNXM405) + CoA (MNXM727276)
Mass and charge balanced.
Compounds:
- diphosphate (MNXM11; chebi:33019), HO7P2, charge -3, SMILES [H]OP(=O)([O-])OP(=O)([O-])[O-]
- 5-aminolevulinyl-CoA (MNXM147388; metacycM:CPD-16937), C26H40N8O18P3S, charge -3, SMILES CC(C)(COP(=O)([O-])OP(=O)([O-])OC[C@H]1O[C@@H](N2C=NC3=C2N=CN=C3N)[C@H](O)[C@@H]1OP(=O)([O-])[O-])[C@@H](O)C(=O)NCCC(=O)NCCSC(=O)CCC(=O)C[NH3+]
- AMP (MNXM728294; chebi:456215), C10H12N5O7P, charge -2, SMILES NC1=NC=NC2=C1N=CN2[C@@H]1O[C@H](COP(=O)([O-])[O-])[C@@H](O)[C@H]1O
- ATP (MNXM3; chebi:30616), C10H12N5O13P3, charge -4, SMILES NC1=NC=NC2=C1N=CN2[C@@H]1O[C@H](COP(=O)([O-])OP(=O)([O-])OP(=O)([O-])[O-])[C@@H](O)[C@H]1O
- 5-aminolevulinate (MNXM405; chebi:356416), C5H9NO3, charge 0, SMILES [NH3+]CC(=O)CCC(=O)[O-]
- CoA (MNXM727276; chebi:57287), C21H32N7O16P3S, charge -4, SMILES CC(C)(COP(=O)([O-])OP(=O)([O-])OC[C@H]1O[C@@H](N2C=NC3=C2N=CN=C3N)[C@H](O)[C@@H]1OP(=O)([O-])[O-])[C@@H](O)C(=O)NCCC(=O)NCCS
EC numbers: 6.2.1

The same reaction in each source database:
- MetaCyc RXN-15714 (5-aminolevulinyl-CoA synthase): 5-aminolevulinate + coenzyme A + ATP => 5-aminolevulinyl-CoA + AMP + diphosphate
- ModelSEED rxn45445 (5-aminolevulinyl-CoA synthase): ATP + CoA + 5-Aminolevulinate = PPi + AMP + H+ + 5-aminolevulinyl-CoA
